SAMD15 (Homo sapiens): relations recorded in Comparative Toxicogenomics Database

SAMD15 is affected by BKM120 [PMID 36139627]; atrazine [PMID 22378314]; benzo[a]pyrene [PMID 32234424]; bis(2-ethylhexyl) phthalate [PMID 31163220]; cisplatin [PMID 27392435]; folic acid [PMID 21867686]; methyl methanesulfonate [PMID 23649840]; pentanal [PMID 26079696]; sotorasib [PMID 36139627]; sunitinib [PMID 31533062]; trametinib [PMID 36139627]; urethane [PMID 28818685]; valproic acid [PMID 23179753, 28001369].